# NorR2 regulon

Organism: Vibrio harveyi ATCC BAA-1116
Source: RegPrecise 3
Regulator type: Transcription factor
Regulation mode: repressor (activator)
Size: 2 genes in 2 operons
Method: comparative genomics reconstruction; positions are relative to the first gene's start codon

Regulated operons:
Operon norR2
  Site: CGATGTTCAAATGACATCA at -61 (score 5.4)
  norR2 (VIBHAR_02686): anaerobic nitric oxide reductase transcription regulator, Fis family
Operon hcp
  Sites: CGTTGTCATTTGTACATCA at -159 (score 5.4); CGTTGTCACAATCACATCA at -136 (score 5.1)
  hcp (VIBHAR_02687): Hydroxylamine reductase (EC 1.7.-.-)

Biological process: Nitrosative stress response
Effector: Nitric oxide
Regulator family: Fis
Regulator locus tag: VIBHAR_02686
Regulog: NorR2 - Vibrionales
